Keratinocyte growth factor (gene FGF7, UniProt P21781, HMDBP02736, locus 15q21.2); also called FGF-7, Fibroblast growth factor 7, HBGF-7, Heparin-binding growth factor 7, KGF

Organism: Homo sapiens
Type: enzyme
Location: Secreted
General function: Involved in growth factor activity
Specific function: Growth factor active on keratinocytes. Possible major paracrine effector of normal epithelial cell proliferation
Domains: FGF (PF00167)

Associated metabolites:
Heparin

Gene Ontology:
Function: growth factor activity; binding; protein binding; receptor binding

References:
PMID 2475908, PMID 1664700, PMID 2915979, PMID 15806171